Reaction catalysed:
- 6-diazo-5-oxo-L-norleucine + acetyl-CoA = N(alpha)-acetyl-6-diazo-5-oxo-L-norleucine + CoA + H(+)
Rhea reactions: 6-diazo-5-oxo-L-norleucine + acetyl-CoA = N(alpha)-acetyl-6-diazo-5-oxo-L-norleucine + CoA + H(+) (RHEA:69364)

This is EC 2.3.1.307, 6-diazo-5-oxo-L-norleucine N(alpha)-acetyltranferase.
Class: Transferases (EC 2.-.-.-) > Acyltransferases (EC 2.3.-.-) > Transferring groups other than amino-acyl groups (EC 2.3.1.-)
Comments:
- The enzyme, characterized from the bacterium Streptacidiphilus griseoplanus, participates in the biosynthesis of the tripeptide alazopeptin.
